# S15 regulon

Organism: Oenococcus oeni PSU-1
Source: RegPrecise 3
Regulator type: RNA regulatory element
Size: 1 genes in 1 operons
Method: comparative genomics reconstruction; positions are relative to the first gene's start codon

Regulated operons:
- rpsO. Element: CTTTTCGCGAACCTA... at -62 (score 22.8). Genes: rpsO (OEOE_1283): SSU ribosomal protein S15p (S13e).

Biological process: Ribosome biogenesis
Regulator family: RF00114
Regulog: S15 - Lactobacillaceae
